Organisms with evidence: Mycolicibacterium smegmatis, Rhizobium rhizogenes K84, Brucella abortus, Pectobacterium atrosepticum SCRI1043
Source: MetaCyc
The source copy stores no step order; order and directions below are inferred from shared metabolites.

Steps:
1. D-threitol + NAD+ <=> D-erythrulose + NADH + H+ (EC 1.1.1.403)
   enzyme: D-threitol dehydrogenase [Mycobacterium smegmatis], encoded by dthD (MSMEG_3607)
2. D-erythrulose + ATP => D-erythrulose 4-phosphate + ADP + H+ (EC 2.7.1.210)
   enzyme: D-erythrulose kinase [Mycobacterium smegmatis], encoded by derK (MSMEG_3271); cofactors: Mg2+
3. D-erythrulose 4-phosphate <=> D-erythrose 4-phosphate (EC 5.3.1.34)
   enzyme: D-erythrulose-4-phosphate isomerase [Agrobacterium radiobacter], encoded by derI (Arad_7453)
   enzyme: D-erythrulose-4-phosphate isomerase 1 [Mycobacterium smegmatis], encoded by derI1 (MSMEG_3272)
   enzyme: D-erythrulose 4-phosphate isomerase [Brucella abortus], encoded by eryI (BAB2_0366)
   enzyme: D-erythrulose-4-phosphate isomerase [Pectobacterium atrosepticum SCRI1043], encoded by derI (ECA0863)

Genes (5): dthD, derK, derI, derI1, eryI

This is the pathway D-threitol degradation

Identifier: PWY-7786
Pathway class: Alditol Degradation
Expected taxonomic range: Bacteria
